Relations of Homo sapiens EMD in PhosphoSitePlus, through Pathway Commons

EMD has its phosphorylation controlled by ABL1 [PMID 15144186, 16212419, 16857009, 18707149, 19789182, 20190765 and 3 more]; PRKACA [PMID 16204256, 16972941, 18220336, 18669648, 18691976, 19276368 and 19 more]; SRC [PMID 15592455, 16212419, 16857009, 17081983, 18220336, 19789182 and 12 more].